Causal activity model. Organism: Danio rerio.

1. activity of vwa8 [mutant phenotype: PMID 37012052]
   is causally upstream of or within retina development in camera-type eye [mutant phenotype: PMID 37012052]

Gene products: vwa8

Model: retina development enabled by vwa8 Drer